A KEGG ortholog group

[Functional classification]
* KEGG Orthology (KO) > Brite Hierarchies > Protein families: signaling and cellular processes > Domain-containing proteins not elsewhere classified
* Domain-containing proteins not elsewhere classified > Src homology (SH) domain-containing proteins > Signal transducing adaptor proteins

Name of this ortholog: SH2 domain-containing adapter protein B/D/E/F
KEGG ortholog K23697
Symbol: SHB_D_E_F

[Genes in model organisms]
* Homo sapiens (human): SHE, SHD, SHB, SHF
* Mus musculus (house mouse): Shd, She, Shb, Shf
* Drosophila melanogaster (fruit fly): X:complement(12516634..>12568452) hwt
* Rattus norvegicus (rat): Shd, Shf, Shb, She
* Danio rerio (zebrafish): shda, she, shdb, zgc:158464

[Cross-references]
* GO: 0005070

[References]
* Oda T et al. Identification and characterization of two novel SH2 domain-containing proteins from a yeast two hybrid screen with the ABL tyrosine kinase. Oncogene 15:1255-62 (1997) PMID:9315092
* Karlsson T et al. The Src homology 2 domain protein Shb transmits basic fibroblast growth factor- and nerve growth factor-dependent differentiation signals in PC12 cells. Cell Growth Differ 9:757-66 (1998) PMID:9751119
